A drug

Properties
- Formula: C16H22N6O4
- Exact mass: 362.1703
- Mol weight: 362.38
- Type: Peptide
- Sequence: Glp His Pro-NH2

Efficacy
- Diagnostic (pituitary function determination), Thyrotropin-releasing hormone receptor agonist

Targets
- TRHR

Pathways of the targets
- Calcium signaling pathway (hsa04020)
- Neuroactive ligand-receptor interaction (hsa04080)

This drug is Protirelin (JP18/USAN/INN).
KEGG drug D00176
Also called: Relefact TRH (TN)

Classification
- Anatomical Therapeutic Chemical (ATC) classification > V VARIOUS > V04 DIAGNOSTIC AGENTS > V04C OTHER DIAGNOSTIC AGENTS > V04CJ Tests for thyreoidea function > V04CJ02 Protirelin
- Therapeutic category of drugs in Japan > 7  Agents not mainly for therapeutic purpose > 72  Intracorporeal diagnostic agents > 722  Various function testing reagents > 7223  Diagnostic reagents for endocrine function
- Target-based classification of drugs > G Protein-coupled receptors > Rhodopsin family > Thyrotropin-releasing hormone > TRHR
- Drugs listed in the Japanese Pharmacopoeia > Chemicals

Comment
- tripeptide
- Prothyrotropin, Thyrotropin-releasing hormone
- Same as: C03958
- Therapeutic category: 7223
- ATC code: V04CJ02
- Chemical structure group: DG01171
- Product (DG01171): D00176<JP> D02007<JP>

Cross-references
- CAS: 24305-27-9
- PubChem: 7847244
- LigandBox: D00176
- NIKKAJI: J3.473H
